Complex: CBL-EGFR-SH3GL2-SH3KBP1 complex
Species: Homo sapiens
Database: CORUM
Description: Cbl rapidly recruits CIN85 and endophilins to form a complex with activated EGF receptors, thus controlling receptor internalization.
Functions: endocytosis; vesicle budding from membrane; epidermal growth factor receptor signaling pathway; vesicle organization
Cell line: HeLa cells
Purification: coimmunoprecipitation
Reference: PMID 11894095

Subunits (4):
- SH3GL2 (SH3 domain containing GRB2 like 2, endophilin A1): Endophilin-A1
- CBL (Cbl proto-oncogene): E3 ubiquitin-protein ligase CBL
- EGFR (epidermal growth factor receptor): Epidermal growth factor receptor
- SH3KBP1 (SH3 domain containing kinase binding protein 1): SH3 domain-containing kinase-binding protein 1
